MNXR182357: RXN0-3381.c.metaexp.NAD_NADH

Reaction: 2 NADH (MNXM10) + Cr(6+) (MNXM16698) + O2 (MNXM735438) = Cr(3+) (MNXM46641) + H2O2 (MNXM732620) + 2 NAD(+) (MNXM8)
Not balanced or not checked.

The same reaction in each source database:
- ModelSEED rxn37434 (RXN0-3381.c.metaexp.NAD_NADH): 2 NADH + O2 + Chromium (VI) = 2 NAD + H2O2 + Chromium (III)
